Organism: Homo sapiens
Category: Drug Action

Proteins
Metabotropic glutamate receptor 5 (GRM5, P41594); 5'-nucleotidase (NT5E, P21589)

Pathway: fed3 (PW122362)